Organism: Homo sapiens

Ligands in cell-cell communication lists:
1. Glutathione: listed by MEBOCOST; metabolite transporter; PMID 39442522

Receptor: SLC13A3
Protein name: Na(+)/dicarboxylate cotransporter 3